# DNAJC30
Organism: Homo sapiens
Identifier: Q96LL9
Protein name: DnaJ homolog subfamily C member 30, mitochondrial

Regulation collected from pathway and interaction resources:
1. Signalling regulators without a cited paper, each acts on DNAJC30: MAPK1 [iPTMnet]

Intercellular roles and location: intracellular, transmembrane, transmembrane predicted